oxalate degradation IV

Organisms with evidence: Gelatoporia subvermispora, Hordeum vulgare, Triticum aestivum
Source: MetaCyc

Identifier: PWY-6697
Pathway class: Oxalate Degradation
Expected taxonomic range: Bacteria; Viridiplantae; Fungi
Expected taxonomic range: Bacteria; Viridiplantae; Fungi
References: PMID 8044704, 12228419, 16000768, 10861243, 12049198, 8509360

Summary:
Oxalate is the most oxidized two-carbon compound. It is made in high concentrations by some plants and fungi and can reach high micromolar concentrations in soil. Oxalate is toxic to mammals but is metabolized by many bacteria and plants by various pathways.

Oxalate oxidase, an enzyme that catalyzes the oxidative cleavage of oxalate to carbon dioxide with reduction of dioxygen to hydrogen peroxide, is widespread in cereal plants [PMID 12049198, 10861243, 8509360]. The enzyme has also been described in bacteria [Koyama88] and fungi [PMID 16000768], although it does not appear to be common in these organisms.

Germin is a hydrogen peroxide generating enzyme found in several plant species, including barley (Hordeum vulgare) and wheat (Triticum aestivum), and some fungi. Germin's synthesis coincides with the onset of growth in germinating wheat embryos (hence the name). The enzyme serves as a marker of embryonic development in germinating wheat grains

The enzyme has been shown to be an oxalate oxidase [PMID 8044704, 8509360] that is involved in the defense against biotic and abiotic stress in plants [PMID 12049198]. Enzyme activity is detected in barley seedling roots during development and in the leaves of mature plants in response to powdery-mildew infection [PMID 12228419].

The exact nature of the elevated resistance to pathogens is still not clear, but several hypotheses exist [PMID 12049198]:

(1) generation of microcidal concentrations of hydrogen peroxide

(2) elicitation of hypersensitive cell death at lower concentrations of hydrogen peroxide

(3) formation of effective barriers against predator penetration by the hydrogen-peroxide-mediated lignification of cell walls

(4) destruction of oxalate, which is an inhibitor of the hypersensitive response, a strategy employed byubiquitous predator organisms such as Sclerotinia sclerotiorum, which secretes high concentrations of oxalate as a toxin.

Steps:
1. oxalate + oxygen + 2 H+ => 2 CO2 + hydrogen peroxide (EC 1.2.3.4; OXALATE-OXIDASE-RXN)
   enzyme: oxalate oxidase [Hordeum vulgare], encoded by oxo1 (P45850); cofactors: Mn2+

Genes (1): oxo1
